Cancer driver genes and pathways
Genome-wide prediction of cancer driver genes based on SNP and cancer SNV data. Quanze He, et al. Am J Cancer Res. 2014;4(4):394-410. PMC4106657, F4

Pathways and networks enriched with cancer driver genes. A. Table of KEGG pathways enriched with genes with top 10% WVPR, which are classified into three groups: known cancer pathways, cell survival pathways and novel pathways. B. The core network of cancer driver genes. All genes are represented as circles. They are linked by lines with different colors representing interactions and regulation among them. C. A novel pathway of cancer, the members are location on mitochondrial inner membrane and involving oxidative phosphorylation (Pathway 2).

Candidate Homo sapiens genes, from OCR of the figure and alias matching: BCL2, RHOA, CREBBP, KRAS, PTEN, OCRL, IRS4, NTRK1, NTRK3, ZNF274, SH2B1, BRAF
